Starch and Sucrose Metabolism in Homo sapiens
Subsystem of Bordbar2011_HumanErythrocyte_MetabolicNetwork (BioModels MODEL1106080000), a genome-scale metabolic model of Homo sapiens. It holds 1 reaction and 1 gene.

1. UDPglucose 6-dehydrogenase (UDPGD), EC 1.1.1.22
   H2O + 2 NAD+ + UDPglucose → 3 H+ + 2 NADH + UDP-D-glucuronate  (cytoplasm)
   Genes: Ugdh.1